AMP biosynthesis via salvage pathway in Streptococcus thermophilus (strain CNRZ 1066)

Class: Purine metabolism

Sub-pathway: AMP from ADP
Step 1 of 1: Adenylate kinase, gene adk (str1913), UniProt Q5LXT2, EC 2.7.4.3
  AMP + ATP = 2 ADP [RHEA:12973]
  Location: Cytoplasm
  Function: Catalyzes the reversible transfer of the terminal phosphate group between ATP and AMP. Plays an important role in cellular energy homeostasis and in adenine nucleotide metabolism.
  Evidence for the pathway: by sequence model

Sub-pathway: AMP from adenine
Step 1 of 1: Adenine phosphoribosyltransferase, gene apt (str1223), UniProt Q5LZD4, EC 2.4.2.7
  AMP + diphosphate = 5-phospho-alpha-D-ribose 1-diphosphate + adenine [RHEA:16609]
  Location: Cytoplasm
  Function: Catalyzes a salvage reaction resulting in the formation of AMP, that is energically less costly than de novo synthesis.
  Evidence for the pathway: by sequence model
